Subunit: NOTCH2
Organism: Homo sapiens

Complexes listed under this subunit:
1. NOTCH2 x2 [PDB; PDB:2oo4]
2. Notch2(N-TM)-Notch2(N-EC)-Delta complex: DLL1, NOTCH2 [CORUM; PMID 9244302]
3. Notch2(N-TM)-Notch2(N-EC)-Delta complex: DLL1, NOTCH2, DLL4, DLL3 [Compleat; PMID 9244302]